cephalosporin C biosynthesis

Organisms with evidence: Hapsidospora chrysogena
Source: MetaCyc

Reactions in order:
1. acetyl-CoA + deacetylcephalosporin C => coenzyme A + cephalosporin C (EC 2.3.1.175; 2.3.1.175-RXN)
   enzyme: deacetylcephalosporin C acetyltransferase [Acremonium chrysogenum], encoded by CEFG (P39058)

Genes (1): CEFG

Identifier: PWY-5632
Pathway class: Antibiotic Biosynthesis
Expected taxonomic range: Fungi
